Caption: Schematic diagram showing how hyperglycaemia leads to oxidative stress, adapted from []. Hyperglycaemia is shown to be the prominent cause of oxidative stress in women with GDM. This occurs due to an increase in superoxide anion production in the mitochondria, caused increased pyruvate, and NADH formation, which activates various pathways. These include the polyol pathway, hexosamine pathway, activation of protein kinase C, and the activation of advanced glycation end products (AGE). All these pathways lead to an elevation in ROS.
Paper: The Role of Oxidative Stress in Hypertensive Disorders of Pregnancy (Preeclampsia, Gestational Hypertension) and Metabolic Disorder of Pregnancy (Gestational Diabetes Mellitus). Wendy N. Phoswa, et al. Oxid Med Cell Longev. 2021;2021:5581570. PMC8184326, F3
Pathway figure: Oxidative Stress in Hypertensive Disorders of Pregnancy (Preeclampsia, Gestational Hypertension) and Metabolic Disorder of Pregnancy (Gestational Diabetes Mellitus)
